A drug

[Properties]
- Formula: C39H37F6N3O2
- Exact mass: 693.2790
- Mol weight: 693.72

[Efficacy]
- Antihyperlipidemic, Microsomal triglyceride transfer protein (MTTP) inhibitor

[Targets]
- MTTP

[Pathways of the targets]
- Fat digestion and absorption (hsa04975)

[Metabolism]
- Enzyme: CYP3A4

[Class]
- Hypolipidemic agent
- DG01946  Hypolipidemic agent
- Metabolizing enzyme substrate
- DG01633  CYP3A/CYP3A4 substrate
- DG02913  CYP3A4 substrate

The drug described above: Lomitapide (USAN/INN)
KEGG drug D09637

[Classification]
- Anatomical Therapeutic Chemical (ATC) classification > C CARDIOVASCULAR SYSTEM > C10 LIPID MODIFYING AGENTS > C10A LIPID MODIFYING AGENTS, PLAIN > C10AX Other lipid modifying agents > C10AX12 Lomitapide
- Drug groups > Hypolipidemic agent > DG01946  Hypolipidemic agent > DG00362  Lomitapide
- Drug groups > Metabolizing enzyme substrate > DG01633  CYP3A/CYP3A4 substrate > DG02913  CYP3A4 substrate > DG00362  Lomitapide
- Target-based classification of drugs > Not elsewhere classified > Organismal systems > Digestive system > MTTP
- Drug metabolizing enzymes and transporters [br08309.html] > Drug metabolizing enzymes

[Comment]
- Treatment of hypercholesterolemia and hypertriglyceridemia
- ATC code: C10AX12
- Chemical structure group: DG00362
- Product (DG00362): D09638<JP/US>

[Cross-references]
- CAS: 182431-12-5
- PubChem: 124490377
- LigandBox: D09637
